TK1 in mitotic cell cycle phase transition (Human)
Organism: Homo sapiens
Type: Gene Ontology causal activity model

Activities:
1. DNA-binding transcription activator activity, RNA polymerase II-specific, enabled by CCAAT-binding factor complex (made of NFYA, NFYB, NFYC) [direct assay: PMID 9419421]
   happens during: mitotic G1 phase [PMID 9419421]
   input: TK1 [PMID 9419421]
   occurs in: nucleus [PMID 15964792]
   part of: regulation of transcription by RNA polymerase II [PMID 9419421]
   indirectly positively regulates (+) step 4 (TK1 thymidine kinase activity) [direct assay: PMID 9419421]
2. ubiquitin-like ligase-substrate adaptor activity, enabled by FZR1 [direct assay: PMID 14701726]
   happens during: mitotic G1 phase [PMID 14701726]
   input: TK1 [PMID 14701726]
   part of: anaphase-promoting complex-dependent catabolic process [PMID 14701726]
   indirectly negatively regulates (-) step 4 (TK1 thymidine kinase activity) [direct assay: PMID 14701726]
3. protein serine/threonine kinase activity, enabled by CDK1 [direct assay: PMID 21871177, PMID 23509069, PMID 26829474]
   happens during: mitotic G2 phase [PMID 21871177]
   input: TK1 [PMID 14697231]
   directly negatively regulates (-) step 4 (TK1 thymidine kinase activity) [direct assay: PMID 14697231]
4. thymidine kinase activity, enabled by TK1 [direct assay: PMID 14697231]
   happens during: mitotic S phase [PMID 14697231]
   occurs in: cytosol
   part of: thymidine biosynthetic process (part of DNA synthesis involved in mitotic DNA replication) [PMID 14697231]

Gene products: CDK1, FZR1, NFYA, NFYB, NFYC, TK1